MNXR152374: reaction in the MetaNetX namespace

Reaction: (4S)-4-hydroxy-2-oxoheptanedioate (MNXM1371234) + 2 H(+) (MNXM1) = cis-2-oxohept-3-enedioic acid (MNXM727972) + H2O (WATER)
Mass and charge balanced.
Compounds:
- (4S)-4-hydroxy-2-oxoheptanedioate (MNXM1371234; chebi:87522), C7H8O6, charge -2, SMILES O=C([O-])CC[C@H](O)CC(=O)C(=O)[O-]
- H(+) (MNXM1; mnx:PROTON), H, charge 1, SMILES [H+]
- cis-2-oxohept-3-enedioic acid (MNXM727972; chebi:1254), C7H8O5, charge 0, SMILES O=C(O)CC/C=C\C(=O)C(=O)O
- H2O (WATER; mnx:WATER), H2O, charge 0, SMILES [H]O[H]
EC numbers: 4.2.1.-

The same reaction in each source database:
- KEGG R04131: 2-Oxohept-3-enedioate + H2O <=> 4-Hydroxy-2-oxo-heptanedioate
